Ortholog: benzoyl-CoA reductase subunit BamC
KEGG ortholog K19516
Symbol: bamC
EC: 1.3.-.-

Reactions catalysed
* Benzoyl-CoA + Reduced acceptor <=> Cyclohexa-1,5-diene-1-carbonyl-CoA + Acceptor (R10961)

Pathways
* Benzoate degradation (map00362)
* Metabolic pathways (map01100)
* Microbial metabolism in diverse environments (map01120)
* Degradation of aromatic compounds (map01220)

Modules
* Benzoyl-CoA degradation, benzoyl-CoA => 3-hydroxypimeloyl-CoA (M00541)

Cross-references
* COG: COG0437

References
* Kung JW et al. Identification and characterization of the tungsten-containing class of benzoyl-coenzyme A reductases. Proc Natl Acad Sci U S A 106:17687-92 (2009) PMID:19815533
